compound 15c [PMID: 34865476]
Type: synthetic organic

Targets:
- CoV 3C-like (main) protease (inhibitor, inhibition; pIC50 6.8; sars-cov-2; PMID 34865476)
- CoV 3C-like (main) protease (inhibitor, inhibition; pIC50 7.3; mers-cov; PMID 34865476)